MNXR129831: carboxylesterase

Reaction: Phenylthioacetate (MNXM168885) + H2O (WATER) = phenol (MNXM320) + thioacetate (MNXM4845)
Mass and charge balanced.
Compounds:
- Phenylthioacetate (MNXM168885; sabiorkM:25516), C8H7OS, charge -1, SMILES O=C([S-])CC1=CC=CC=C1
- H2O (WATER; mnx:WATER), H2O, charge 0, SMILES [H]O[H]
- phenol (MNXM320; chebi:15882), C6H6O, charge 0, SMILES OC1=CC=CC=C1
- thioacetate (MNXM4845; chebi:30320), C2H3OS, charge -1, SMILES CC(=O)[S-]
EC numbers: 3.1.1.1 (carboxylesterase); 3.1.1.2 (arylesterase)

The same reaction in each source database:
- SABIO-RK 10561: H2O + Phenylthioacetate = Phenol + Thioacetate
